GUCY2D (Homo sapiens): relations recorded in Comparative Toxicogenomics Database
Gene-to-gene relations here were derived automatically, often by joining two papers through a shared chemical. They need not mean that one gene acts on the other.

GUCY2D has its expression controlled by PPARA [PMID 19710929].
GUCY2D is affected by Lasiocarpine [PMID 32234424]; O-methyleugenol [PMID 32234424]; benzo[a]pyrene [PMID 26001963, 27901495, 32234424]; benzo[e]pyrene [PMID 30157460]; fonofos [PMID 22847954]; gefitinib [PMID 16685379]; ivermectin [PMID 32959892]; methapyrilene [PMID 30157460]; naphthoquinone [PMID 23811387]; paracetamol [PMID 26690555]; parathion [PMID 22847954]; pirinixic acid [PMID 19710929]; terbufos [PMID 22847954].